Curated chemical-gene interactions, Comparative Toxicogenomics Database (part 1 of 2)
Organism: Cavia porcellus

The compound results in increased expression of mRNA:
- A4GALT, AACS, AASDHPPT, ABCA1, ABCB1, ABCC3, ABCC4, ABCC5, ABCE1, ABCF1, ABCF2, ABHD12B, ABHD13, ABHD17B, ABHD17C, ABHD5, ABL2, ABTB3, ACADL, ACBD4, ACBD7, ACE, ACER2, ACKR1, ACKR3, ACOD1, ACOT8, ACOT9, ACP3, ACP4, ACP5, ACSL4, ACTA2, ACTB, ACTG1, ACTL6A, ACTN2, ACTN3, ACTR3, ACTR3B, ACVR1B, ACVR2A, ACVR2B, ADAM11, ADAM12, ADAM15, ADAM8, ADAMTS1, ADAMTS10, ADAMTS15, ADAMTS4, ADAMTS6, ADAMTS9, ADAT2, ADCY10, ADCY2, ADGRF3, ADGRF4, ADGRG1, ADGRG3, ADISSP, ADM, ADORA1, ADRB2, ADSL, ADSS2, AEBP1, AEN, AFAP1, AFAP1L2, AFF4, AFG2B, AGAP1, AGER, AGFG1, AGO2, AGPAT4, AGR2, AGTRAP, AHSA1, AIMP2, AJAP1, AJM1, AK1, AKAP12, AKAP6, AKIRIN2, AKR1B1, AKT1, ALDOA, ALDOC, ALG11, ALKBH2, ALPL, ALYREF, AMD1, AMH, AMHR2, AMIGO2, AMIGO3, AMN, AMOTL2, AMPD1, AMPD2, AMPD3, ANAPC7, ANGPT1, ANKH, ANKLE2, ANKRD1, ANKRD12, ANKRD13B, ANKRD13C, ANKRD31, ANKRD35, ANKRD37, ANKRD50, ANKRD54, ANLN, ANO9, ANP32B, ANXA1, ANXA11, ANXA5, AOX4, AP1S1, AP1S3, AP3M2, AP4S1, AP5B1, AP5M1, APBA1, APBB1, APBB1IP, APC2, APEX1, APOA1, APOLD1, APPL1, AQP1, AQP3, AQP6, ARAP2, ARC, AREG, ARF6, ARHGAP10, ARHGAP11A, ARHGAP22, ARHGAP23 (PMID 34492290)
- ARHGAP27, ARHGAP30, ARHGAP33, ARHGAP8, ARHGDIA, ARHGDIG, ARHGEF2, ARHGEF3, ARHGEF37, ARHGEF39, ARHGEF40, ARHGEF5, ARID3A, ARID4A, ARID5A, ARID5B, ARL11, ARL2, ARL2BP, ARL4A, ARL4C, ARL4D, ARL5B, ARL6, ARL8A, ARMC12, ARMC6, ARNT2, ARPC1B, ARPC4, ARRB1, ARRDC2, ARRDC3, ARRDC4, ART1, ART4, ARTN, ASB1, ASCC2, ASCL2, ASF1A, ASF1B, ASTL, ATAD1, ATAD2B, ATAD5, ATF2, ATF3, ATF7IP, ATF7IP2, ATG9B, ATL3, ATP10D, ATP11A, ATP1A1, ATP1A2, ATP1B2, ATP1B4, ATP2C1, ATP8B1, ATP8B4, AUNIP, AURKA, AURKB, AXIN2, AXL, AZI2, AZIN1, B3GNT3, B3GNT7, B3GNT8, B3GNT9, B4GALNT1, B4GALNT2, B4GALNT3, B4GALNT4, B4GALT4, B4GALT5, B4GALT6, B9D2, BACH1, BAG3, BAG5, BAIAP2, BAK1, BAMBI, BANK1, BARD1, BASP1, BATF2, BAZ1A, BCAR1, BCAT1, BCCIP, BCL10, BCL11A, BCL2A1, BCL2L1, BCL2L11, BCL3, BCLAF1, BCLAF3, BCOR, BDKRB2, BEAN1, BEND3, BEST1, BFSP1, BICDL1, BICDL2, BID, BIN1, BIRC3, BIRC5, BLCAP, BLNK, BLOC1S2, BLZF1, BMERB1, BMI1, BMP10, BMP2, BMP6, BMPER, BMS1, BNIP1, BNIP2, BNIPL, BOP1, BPNT1, BPNT2, BRCA1, BRCA2, BRD1, BRD2, BRI3BP, BRIP1, BRIX1, BRSK2, BTBD10, BTBD16, BTBD19, BTG1, BTG2, BTG3, BTK, BUB1, BYSL, BZW2, C1QBP (PMID 34492290)
- C1QL4, C1QTNF12, C1QTNF4, C1QTNF5, C2CD2, C5AR1, C5AR2, C9ORF72, CA13, CA14, CA4, CABLES2, CACNA1A, CACNB2, CACTIN, CACYBP, CAD, CALCB, CALM1, CAMK1D, CAMK2A, CAMLG, CAMSAP2, CAP1, CAPG, CAPN10, CAPN2, CAPRIN2, CAPZA1, CARD19, CARD9, CARMIL2, CARMIL3, CASP10, CASP12, CASP3, CASP8, CASP8AP2, CASQ1, CASS4, CAVIN1, CAVIN2, CAVIN3, CBARP, CBLB, CBLL1, CBR3, CBX1, CBX4, CBX5, CBX6, CCDC102A, CCDC112, CCDC120, CCDC125, CCDC138, CCDC142, CCDC17, CCDC18, CCDC180, CCDC181, CCDC186, CCDC198, CCDC32, CCDC50, CCDC6, CCDC81, CCDC86, CCDC88A, CCDC88C, CCER2, CCL14, CCL17, CCL2, CCL22, CCN1, CCN2, CCN3, CCN5, CCNA2, CCNB1, CCNB2, CCND1, CCND3, CCNE1, CCNE2, CCNG1, CCNO, CCNT1, CCNYL1, CCR2, CCR7, CCT2, CCT3, CCT4, CCT5, CCT6A, CCT8, CCZ1, CD163, CD1B3, CD1C2, CD276, CD2AP, CD300A, CD300LF, CD36, CD37, CD4, CD44, CD48, CD53, CD55, CD63, CD83, CD84, CD86, CD9, CDA, CDC14A, CDC20, CDC23, CDC25A, CDC27, CDC42EP1, CDC42EP3, CDC42SE1, CDC45, CDC5L, CDC6, CDC7, CDCA2, CDCA3, CDCA4, CDCA7, CDCA7L, CDCA8, CDCP1, CDH16, CDH24, CDH3, CDK1, CDK12, CDK17, CDK2, CDK2AP2, CDK4, CDK5R1, CDKL2, CDKN1A (PMID 34492290)
- CDKN2AIP, CDKN2D, CDPF1, CDR2L, CDSN, CDT1, CDYL2, CEBPB, CELF2, CEMIP, CEMIP2, CENPE, CENPK, CENPN, CENPO, CENPP, CENPQ, CENPT, CENPU, CENPW, CEP135, CEP170B, CEP44, CEP55, CEP72, CEP76, CEP83, CERCAM, CERS5, CFAP126, CFAP141, CFAP157, CFAP20, CFAP36, CFAP43, CFAP45, CFAP65, CFAP70, CFAP99, CFL1, CFL2, CGAS, CGGBP1, CGREF1, CH25H, CHAC1, CHADL, CHAF1A, CHAF1B, CHCHD4, CHD1, CHD5, CHEK1, CHGA, CHGB, CHI3L1, CHIC2, CHIT1, CHKA, CHMP4B, CHORDC1, CHRNA5, CHRNA7, CHST10, CHST11, CHST13, CHST3, CHST4, CHSY1, CHTF18, CHUK, CIART, CIBAR1, CILP2, CIMAP1A, CIMAP1B, CIMAP2, CIMAP3, CIMIP2A, CIP2A, CITED1, CKAP2, CKAP2L, CKAP4, CKB, CKS2, CLCF1, CLDN1, CLDN19, CLDN2, CLDN3, CLDN4, CLDN7, CLEC11A, CLEC1A, CLEC1B, CLEC4A, CLEC4D, CLEC4E, CLEC5A, CLEC7A, CLIC1, CLIP2, CLK1, CLMP, CLNS1A, CLSPN, CLUAP1, CLVS2, CMIP, CMTM3, CMTM7, CNEP1R1, CNGA1, CNIH1, CNKSR1, CNKSR3, CNN2, CNNM4, CNOT10, CNOT4, CNOT6, CNOT9, CNR1, CNTD1, CNTF, CNTNAP5, COL11A2, COL12A1, COL13A1, COL1A1, COL1A2, COL20A1, COL4A1, COL4A2, COL5A1, COL5A2, COL9A3, COLEC12, COLQ, COMMD2, COMMD8, COMP, COMTD1, COPS3, COQ10B, CORO1A, CORO1C, CORO2B, COTL1 (PMID 34492290)
- CPAP, CPD, CPEB2, CPEB4, CPLANE2, CPM, CPNE1, CPNE2, CPNE5, CPNE7, CPSF6, CPT1B, CRACR2A, CRAMP1, CRCT1, CREB1, CREB3L2, CREBZF, CREM, CRIM1, CRIP1, CRKL, CRLF3, CRLS1, CRTAC1, CRYAB, CRYBA1, CRYBA2, CRYBG3, CRYGN, CSF1, CSF2, CSF2RB, CSF3R, CSGALNACT2, CSNK1A1, CSNK1G3, CSPG5, CSRNP1, CSRNP2, CSRP1, CSRP2, CSRP3, CSTF1, CSTF3, CTBP2, CTDSPL2, CTHRC1, CTLA4, CTPS1, CTR9, CTRC, CTSA, CTSV, CUBN, CUNH10ORF90, CUNH11ORF96, CUNH11ORF98, CUNH14ORF119, CUNH15ORF39, CUNH16ORF54, CUNH17ORF67, CUNH19ORF47, CUNH1ORF159, CUNH1ORF174, CUNH1ORF198, CUNH1ORF52, CUNH22ORF23, CUNH3ORF18, CUNH5ORF34, CWC15, CX3CL1, CXADR, CXCL1, CXCL11, CXCL14, CXCL16, CXCL8, CXCR4, CYGB, CYSLTR1, CYTH1, CYTH4, CYTIP, DAB2, DAGLA, DAPK1, DAPK3, DBF4, DBN1, DBR1, DCAF10, DCAF17, DCAKD, DCDC2B, DCK, DCLK1, DCLRE1B, DCP1A, DCP2, DCPH1, DCST1, DCST2, DCTD, DCTPP1, DCUN1D3, DCUN1D5, DDIAS, DDIT3, DDIT4, DDN, DDR1, DDR2, DDX18, DDX20, DDX21, DDX23, DDX25, DDX27, DDX31, DDX39A, DDX3X, DDX43, DDX49, DDX5, DDX52, DDX55, DEF6, DEGS1, DENND4C, DENR, DEPDC1B, DES, DGKA, DGKE, DGKH, DHH, DHRS13, DHRS9, DHX15, DHX33, DHX36, DHX37, DHX38, DIABLO, DIAPH3, DIPK2A, DIS3, DISP3, DKC1 (PMID 34492290)
- DKK3, DLG4, DLG5, DLGAP3, DLGAP5, DLL1, DLX3, DMAP1, DMRTA1, DNA2, DNAAF1, DNAAF2, DNAAF3, DNAH1, DNAH10, DNAH17, DNAI7, DNAJA1, DNAJA2, DNAJB1, DNAJB11, DNAJB2, DNAJB5, DNAJC18, DNAJC2, DNAJC8, DNALI1, DNASE1L2, DNASE2, DNASE2B, DNMT1, DNTTIP2, DOC2B, DOCK11, DOCK2, DOCK5, DOHH, DOK2, DOK5, DOK7, DOLPP1, DONSON, DOP1B, DOT1L, DPAGT1, DPH2, DPH3, DPP9, DPY19L1, DQX1, DR1, DRC12, DSC2, DSEL, DSG2, DSG4, DSN1, DSP, DTL, DTX4, DUOXA2, DUS1L, DUSP1, DUSP10, DUSP11, DUSP14, DUSP19, DUSP2, DUSP4, DUSP5, DUSP6, DUSP7, DYNC1LI1, DYNLL1, DYNLL2, DZIP1, E2F1, E2F2, E2F3, E2F4, E2F8, EAF1, EAPP, EBNA1BP2, ECE2, ECT2, EDN1, EDNRA, EDRF1, EEF1E1, EFHC1, EFHD2, EFNA2, EFNA4, EFNB1, EFNB2, EFNB3, EGLN3, EGR1, EGR2, EGR3, EHBP1L1, EHD2, EIF1, EIF1B, EIF2AK2, EIF2AK3, EIF2B2, EIF2S1, EIF2S3, EIF3B, EIF3D, EIF3L, EIF3M, EIF4A1, EIF4A3, EIF4E, EIF5, EIF5A, EIF5B, ELAVL3, ELF3, ELF4, ELK4, ELL2, ELL3, ELOVL1, ELOVL4, ELOVL6, ELP2, ELP3, EMC8, EME1, EMG1, EML2, EML4, EMP1, EMP3, EN2, ENC1, ENTPD2, ENTPD3, ENTPD5, EPAS1, EPC1, EPCAM, EPHA2, EPHB3, EPHX3, EPN2 (PMID 34492290)
- EPOP, ERBB2, ERCC4, ERCC6L, ERCC8, EREG, ERG28, ERH, ERI1, ERLIN2, ESCO1, ESCO2, ESF1, ESM1, ESPL1, ESS2, ETAA1, ETF1, ETHE1, ETS2, ETV2, ETV3, ETV4, ETV5, EVA1C, EVI2A, EVI2B, EXO1, EXOC5, EXOSC3, EXOSC6, EXOSC8, EXOSC9, EYA3, EZH2, EZR, F13A1, F2RL1, F2RL2, F3, FABP3, FABP5, FADS1, FADS3, FAF2, FAM107B, FAM110D, FAM118A, FAM135A, FAM136A, FAM171A2, FAM174C, FAM199X, FAM200C, FAM220A, FAM228B, FAM234B, FAM241B, FAM25A, FAM43A, FAM50B, FAM53C, FAM72A, FAM78A, FAM83D, FAM83E, FAM83G, FAM83H, FAM89A, FANCD2, FANCG, FANCI, FANCL, FANCM, FARSB, FAS, FASLG, FASN, FASTKD1, FAT1, FAXC, FBL, FBLIM1, FBRS, FBXL12, FBXL14, FBXL16, FBXL3, FBXO15, FBXO17, FBXO30, FBXO34, FBXO43, FBXO47, FBXO5, FCGR2A, FCHO1, FCHSD1, FCN1, FCRL3, FCRL6, FCRLB, FEN1, FERMT1, FERMT2, FERMT3, FES, FGD1, FGF18, FGF7, FGL2, FGR, FHDC1, FHIP1B, FHL1, FHL2, FHL3, FHOD1, FIBIN, FIGNL1, FIGNL2, FILIP1, FILIP1L, FIP1L1, FIRRM, FITM2, FJX1, FKBP10, FKBP4, FKBP5, FLNA, FLRT3, FLT1, FLT3, FLVCR2, FMNL1, FMNL2, FMNL3, FMOD, FOLR1, FOS, FOSB, FOSL1, FOSL2, FOXA3, FOXF1, FOXJ1, FOXK1, FOXK2, FOXM1 (PMID 34492290)
- FOXS1, FRMD4B, FRMD6, FRMD8, FSCN2, FSD1, FST, FSTL3, FTSJ3, FUBP1, FUS, FUT8, FYB1, FYN, FZD6, FZD9, G3BP1, G6PD, GAB2, GAD2, GADD45A, GADD45G, GALE, GALNT18, GALNT6, GALNT7, GAN, GAR1, GARIN1B, GAS2L1, GAS2L3, GAS7, GATA2, GATA3, GATA6, GATAD2B, GBGT1, GCNT1, GCNT4, GDAP2, GDF10, GDF11, GDF15, GDF6, GDNF, GEM, GEMIN7, GET4, GFER, GFOD1, GFPT2, GGT6, GIN1, GINS3, GINS4, GJA1, GJA4, GJB3, GJB5, GJC1, GLCCI1, GLI1, GLI3, GLIPR2, GLMN, GLRA1, GLRX, GLS, GLT8D2, GLTPD2, GM2A, GMFB, GMIP, GMNN, GNA12, GNA13, GNA15, GNAZ, GNB5, GNG11, GNG14, GNG3, GNG5, GNG8, GNL2, GNL3, GNL3L, GNPDA2, GOLGA7, GOLT1B, GORAB, GPAT3, GPATCH2L, GPD2, GPM6B, GPR137C, GPR157, GPR176, GPR179, GPR180, GPR183, GPR19, GPR3, GPR35, GPR37L1, GPR55, GPR65, GPR75, GPR83, GPR84, GPR85, GPRC5B, GPRIN2, GPSM2, GPX2, GPX3, GPX8, GRAMD1A, GRAMD2B, GRHL1, GRIN3B, GRPEL2, GSC2, GSDMD, GSDME, GSG1, GSPT1, GSR, GSTP1, GTF2A1, GTF2B, GTF2F1, GTF2IRD1, GTPBP4, GTSE1, GTSF1L, GUCA2B, GXYLT1, GXYLT2, H1-2, HACD4, HAMP, HAPLN1, HAPLN3, HAPSTR1, HARS1, HAS1, HAS2, HASPIN, HAT1 (PMID 34492290)
- HAUS1, HAUS6, HAUS8, HBEGF, HCAR2, HCK, HCLS1, HDAC1, HDAC4, HDDC2, HDGFL3, HEATR1, HEATR6, HEG1, HELB, HELZ, HES1, HES2, HES6, HES7, HEY1, HEY2, HGF, HIC2, HIF1A, HIGD1B, HILPDA, HIPK4, HIRIP3, HIVEP3, HJURP, HK1, HK2, HK3, HKDC1, HLA-DOA, HMBS, HMGA1, HMGB2, HMGB3, HMGN1, HMMR, HMOX1, HMOX2, HNMT, HNRNPA1, HNRNPA3, HNRNPAB, HNRNPD, HNRNPDL, HNRNPH1, HNRNPLL, HNRNPM, HNRNPR, HNRNPU, HNRNPUL2, HOOK3, HOPX, HORMAD2, HOXA4, HOXA5, HPDL, HPSE, HR, HROB, HS3ST1, HS3ST3A1, HS3ST6, HSF5, HSP90AA1, HSP90AB1, HSPA12A, HSPA12B, HSPA13, HSPA14, HSPA2, HSPA4, HSPA5, HSPA6, HSPA8, HSPA9, HSPB1, HSPB6, HSPB8, HSPH1, HYLS1, ICAM5, ID1, ID2, ID3, IDH3A, IDI1, IDO1, IER3, IER5L, IFFO2, IFNAR2, IFNGR2, IFRD1, IFT22, IFTAP, IGF1R, IGF2BP2, IGFBP6, IGFBPL1, IGFLR1, IGSF3, IGSF6, IGSF8, IKBKE, IKBKG, IKZF1, IL10RA, IL11, IL17RA, IL18, IL18BP, IL1B, IL1R2, IL1RAP, IL1RL2, IL20RA, IL21R, IL22RA1, IL23A, IL2RG, IL31RA, IL4I1, IL4R, IL7R, ILF2, ILF3, ILKAP, IMP4, IMPA1, IMPDH1, IMPDH2, INAVA, INCA1, INCENP, INHBA, INO80, INO80C, INPP1, INPP5D, INPP5E, INSYN2A, INTS2, INTS6L, INTS9 (PMID 34492290)
- IPO4, IPPK, IQGAP1, IQSEC3, IRAG1, IRAG2, IRAK1, IREB2, IRF1, IRF4, IRF5, ISG15, ISG20, ISG20L2, ISLR, ISY1, ITGA2, ITGA5, ITGA6, ITGAM, ITGB1BP1, ITGB1BP2, ITGB6, ITGB7, ITIH5, ITK, ITPKC, ITPR3, ITPRIP, ITPRIPL1, IVNS1ABP, JADE3, JAG1, JAK1, JAML, JDP2, JMJD6, JMY, JRK, JUN, JUNB, JUND, KANSL2, KAT2A, KATNBL1, KAZALD1, KAZN, KBTBD11, KBTBD2, KBTBD8, KCMF1, KCNAB2, KCNC3, KCNC4, KCND1, KCNE4, KCNG1, KCNJ14, KCNJ5, KCNJ8, KCNJ9, KCNK13, KCNK6, KCNN1, KCNN4, KCNQ4, KCNS1, KCNV1, KCTD12, KCTD15, KCTD17, KCTD20, KCTD9, KDELR3, KDM3A, KDM6B, KDM7A, KHDRBS1, KIAA0319, KIAA0930, KIF11, KIF15, KIF17, KIF19, KIF20A, KIF21B, KIF22, KIF23, KIF26A, KIF2A, KIF2C, KIF4A, KIF5B, KIF9, KIFC1, KIRREL1, KIRREL2, KISS1, KITLG, KLC2, KLF10, KLF4, KLF5, KLF6, KLHDC4, KLHDC8A, KLHL10, KLHL15, KLHL21, KLHL26, KLHL30, KLHL33, KLHL6, KNL1, KNOP1, KNTC1, KPNA2, KPNA4, KPNB1, KRI1, KRIT1, KRR1, KRT18, KRT8, KRTCAP3, KSR1, L3MBTL1, LAG3, LAIR1, LAMB1, LAMB3, LAMC1, LAMC2, LAPTM5, LARP4, LARP4B, LAS1L, LASP1, LATS2, LBH, LCMT1, LCN12, LCP1, LDLR, LDLRAD3, LEMD3, LGALS1, LGALS3, LGALS4, LGALS8 (PMID 34492290)
- LGR5, LHFPL2, LHFPL4, LHFPL7, LHX6, LIF, LIMK1, LIMS1, LIN52, LIPG, LIPM, LIPN, LITAF, LLGL1, LLPH, LMCD1, LMLN, LMNA, LMNB1, LMNB2, LMTK3, LNPEP, LNPK, LONRF3, LOXL1, LOXL2, LOXL4, LPAR3, LPCAT2, LPIN1, LPL, LPO, LPXN, LRATD1, LRFN1, LRIG3, LRR1, LRRC1, LRRC10B, LRRC15, LRRC2, LRRC23, LRRC25, LRRC26, LRRC32, LRRC49, LRRC73, LRRC8A, LRRC8E, LRRFIP1, LRRN1, LRRN3, LSM5, LSM8, LSMEM1, LSP1, LSR, LTB4R, LTB4R2, LTO1, LTV1, LURAP1L, LVRN, LYAR, LYL1, LYPD3, LYSMD3, LZTS1, MAB21L2, MAB21L3, MACO1, MAD2L1BP, MAD2L2, MAFA, MAFG, MAFK, MAGOHB, MAJIN, MAK, MAK16, MAL, MALL, MALT1, MAML1, MAMSTR, MANEAL, MANF, MAP1A, MAP2, MAP2K3, MAP3K1, MAP3K12, MAP3K14, MAP3K19, MAP3K2, MAP3K3, MAP3K5, MAP3K6, MAP3K7, MAP3K7CL, MAP3K8, MAP4K1, MAP6D1, MAP7D1, MAP9, MAPK11, MAPK13, MAPK1IP1L, MAPK7, MAPKAPK3, MAPRE1, MARCHF1, MARCKSL1, MARK1, MARK2, MARS2, MAST1, MAST3, MATCAP2, MATN4, MBD1, MBD2, MBLAC2, MBNL2, MBOAT7, MBTPS2, MCAM, MCAT, MCEMP1, MCIDAS, MCL1, MCM2, MCM3, MCM4, MCM5, MCM6, MCM7, MCMBP, MCPT3, MCU, MCUR1, MDFIC, MDM2, ME1, MED13, MED8, MEDAG, MEIS3, MELK, MEPCE (PMID 34492290)
- MEST, METAP2, METRNL, METTL13, METTL16, MEX3C, MFSD11, MFSD12, MFSD6, MFSD6L, MGAT5B, MGME1, MICAL1, MICALL1, MIDEAS, MIDN, MIER2, MILR1, MINDY1, MIS18A, MISP, MITF, MIX23, MKNK2, MLKL, MMACHC, MMD, MMP11, MMP12, MMP14, MMP25, MMP3, MMRN1, MMS22L, MNS1, MOB3A, MORN3, MPEG1, MPHOSPH10, MPHOSPH6, MRAP2, MREG, MRPL35, MRPL9, MRPS18B, MRPS23, MRTO4, MS4A2, MSH5, MSN, MSR1, MSRB3, MSX1, MSX2, MTA2, MTAP, MTBP, MTCL1, MTF2, MTFR2, MTG2, MTHFD2, MTMR11, MUSTN1, MXD1, MYADM, MYBBP1A, MYBL1, MYBPHL, MYC, MYEF2, MYL9, MYLK2, MYO19, MYO1F, MYO1G, MYOF, MYPN, MYZAP, N4BP3, NAA15, NAA25, NAA40, NAA50, NAALADL1, NAB1, NAB2, NABP1, NACAD, NACC1, NAF1, NAGK, NANP, NAP1L4, NAPSA, NARS1, NASP, NAV1, NCAPD2, NCAPG, NCAPG2, NCAPH, NCBP1, NCDN, NCEH1, NCF2, NCKAP5L, NCL, NCS1, NDC1, NDC80, NDRG4, NDUFAF4, NDUFAF5, NECAB2, NECAB3, NECAP2, NECTIN4, NEDD9, NEFH, NEFL, NEFM, NEK2, NEK3, NEK6, NELFA, NES, NETO2, NEU2, NEU3, NEURL3, NFAM1, NFAT5, NFKBID, NFKBIE, NFKBIZ, NFYA, NGDN, NHSL1, NHSL3, NIBAN2, NID2, NIFK, NIM1K, NIN, NINJ2, NIP7, NIPAL1, NKAIN1, NKRF (PMID 34492290)
- NKX3-1, NLE1, NLGN2, NLRC5, NMB, NMD3, NMT1, NNAT, NOB1, NOC2L, NOC3L, NOC4L, NOD2, NOL10, NOL11, NOL12, NOL3, NOL6, NOL7, NOL9, NOLC1, NOP16, NOP2, NOP56, NOP58, NOS1, NOS3, NOSTRIN, NOTCH2, NOTCH3, NOXA1, NPC1, NPM3, NPPC, NPR3, NPTX1, NPTX2, NPY1R, NR1D1, NR4A1, NR4A2, NR4A3, NRAS, NRF1, NRL, NRM, NRN1, NRROS, NRSN2, NRXN2, NSD2, NSL1, NSUN2, NSUN5, NT5C3A, NT5DC3, NTAQ1, NTMT1, NTN4, NUAK1, NUAK2, NUBP2, NUCB2, NUDT4, NUDT5, NUDT8, NUF2, NUFIP1, NUFIP2, NUP155, NUP160, NUP205, NUP35, NUP43, NUP58, NUP62, NUP93, NUS1, NUTF2, NXT1, NXT2, OAS2, OASL, ODC1, ODF2L, OGFOD1, OGFRL1, OLA1, OLAH, OLFM2, OLFML3, OMG, ONECUT2, OPN1SW, OPRD1, ORAI2, ORC1, ORC2, ORC4, ORMDL1, OSBPL5, OSER1, OSM, OSMR, OSR2, OTOR, OTUD3, OTUD4, OTUD6B, OTUD7B, OTULIN, OTULINL, OVOL1, OVOL2, OXCT2, P2RX2, P2RY12, P2RY2, P3H2, P3H4, P4HA2, PA2G4, PABPC1L, PABPC4, PACRGL, PACSIN2, PADI2, PAG1, PAICS, PAIP2B, PAK1, PAK1IP1, PAK6, PALB2, PALLD, PANK3, PAPOLG, PAPPA, PAQR4, PAQR5, PAQR6, PAQR9, PARD6B, PARP8, PARPBP, PARVB, PARVG, PASK, PATL1, PBDC1 (PMID 34492290)
- PBK, PCDH10, PCDH18, PCDH7, PCDH8, PCDH9, PCF11, PCGF5, PCNA, PCOLCE2, PCSK4, PCYOX1L, PDCD10, PDCD11, PDCL3, PDE10A, PDE12, PDE1B, PDGFA, PDGFB, PDGFRA, PDGFRB, PDHX, PDK3, PDLIM1, PDLIM7, PDPN, PDSS1, PDXK, PDZD2, PDZRN3, PEA15, PEAK1, PER1, PERP, PES1, PFKFB3, PFKP, PFN2, PGBD5, PGC, PGCKA1, PGD, PGF, PGM2, PGP, PGS1, PHACTR1, PHAX, PHC1, PHC2, PHF19, PHF24, PHF6, PHLDA1, PHLDA2, PHLDA3, PHLDB1, PHLPP2, PHOX2A, PHTF2, PHYHIP, PHYKPL, PI16, PI4K2A, PI4K2B, PIGA, PIGW, PIH1D2, PIK3CB, PIK3CD, PIK3CG, PIM1, PIM2, PIM3, PINLYP, PINX1, PIP5K1A, PITPNA, PITRM1, PITX3, PKDREJ, PKIB, PKM, PKMYT1, PKN3, PKNOX1, PLA2G12A, PLA2G15, PLA2G2A, PLA2R1, PLAC8, PLAGL1, PLAGL2, PLAT, PLAU, PLAUR, PLCB4, PLCD1, PLCD3, PLCXD2, PLD4, PLEK, PLEKHA2, PLEKHA3, PLEKHF1, PLEKHF2, PLEKHG1, PLEKHG2, PLEKHH1, PLEKHM3, PLEKHN1, PLEKHO1, PLEKHO2, PLIN2, PLK2, PLK3, PLK5, PLN, PLPPR2, PLPPR3, PLRG1, PLXNA1, PMAIP1, PMEL, PMM2, PMP22, PNMT, PNO1, POC5, PODN, POFUT4, POGLUT2, POLA2, POLD1, POLD2, POLE, POLE2, POLE3, POLG2, POLH, POLR1B, POLR1C, POLR1F, POLR1G, POLR2A, POLR3B, POLR3D, POLR3F, POLR3H (PMID 34492290)
- POMC, POP4, POU2AF1, POU2AF3, POU2F2, POU3F1, POU6F1, PPARGC1B, PPAT, PPFIA3, PPFIA4, PPIE, PPIF, PPIL1, PPIL6, PPIP5K2, PPL, PPM1D, PPM1G, PPP1R10, PPP1R13L, PPP1R14A, PPP1R14B, PPP1R16A, PPP1R18, PPP1R27, PPP1R36, PPP1R3B, PPP1R3F, PPP2CA, PPP2R2A, PPP3CC, PPP4R1, PPP4R3A, PPRC1, PRAM1, PRC1, PRDM1, PRDM2, PRDX1, PRDX2, PRELID1, PRELID3A, PRELID3B, PRIM1, PRIM2, PRKAA2, PRKAR1B, PRKCD, PRKCH, PRMT1, PRMT3, PRMT5, PRND, PRNP, PROSER1, PRPF18, PRPF19, PRPF3, PRPF38A, PRPF38B, PRPF4, PRPF40A, PRPH, PRPS1, PRR19, PRR3, PRR5, PRR7, PRRT1, PRSS16, PRSS22, PRSS23, PRSS38, PRSS56, PSMA5, PSMC3IP, PSMC4, PSMD12, PSMD13, PSMD14, PSMD5, PSMD9, PSME3, PSMG2, PSPC1, PSPN, PSTPIP1, PTBP1, PTBP3, PTGDS, PTGER1, PTGER2, PTGER3, PTGER4, PTGES, PTGFRN, PTGIR, PTGIS, PTGS2, PTK2B, PTK7, PTP4A1, PTPN1, PTPN14, PTPRB, PTPRC, PTPRE, PTPRN, PTPRU, PTPRZ1, PTRH2, PTX3, PUM3, PUS7, PWP2, PWWP2B, PXDC1, PYGM, QRICH2, QSOX2, R3HCC1L, RAB10, RAB11A, RAB11FIP1, RAB20, RAB29, RAB30, RAB33B, RAB39B, RAB44, RAB5A, RAB7B, RAB9A, RABGEF1, RABGGTA, RABGGTB, RACGAP1, RAD1, RAD51, RAD51AP1, RAD51C, RAD51D, RAD54L, RAD9A, RALA, RAMAC, RANBP1, RANGAP1, RAP2B (PMID 34492290)
- RAPGEF5, RARRES1, RARS1, RASAL3, RASD1, RASGEF1B, RASGRF2, RASGRP3, RASGRP4, RASL10A, RASL11A, RASL11B, RASSF1, RASSF3, RASSF4, RASSF8, RAVER1, RBBP6, RBBP8, RBM15, RBM17, RBM18, RBM19, RBM27, RBM28, RBM3, RBM34, RBM38, RBM39, RBM44, RBM46, RBM8A, RBPMS2, RC3H1, RC3H2, RCAN1, RCAN3, RCC2, RCHY1, RCN2, RCN3, RCOR1, RDH12, RDH8, RECQL, REEP2, REL, RELA, RELB, RELL1, RELL2, RELT, REM2, RERG, REXO4, RFC3, RFC4, RFC5, RFFL, RFTN1, RFWD3, RFX1, RFX2, RGMA, RGMB, RGS1, RGS10, RGS11, RGS17, RGS19, RGS2, RGS20, RGS5, RGS7BP, RHBDF1, RHBDL1, RHEB, RHNO1, RHOBTB1, RHOBTB2, RHOD, RHOF, RHOJ, RHOQ, RHOV, RHPN2, RICTOR, RIF1, RIMBP3C, RIMS2, RIN1, RINT1, RIOK1, RIOK2, RIOX1, RIPK1, RIPK2, RIPK3, RIPK4, RIPOR1, RIT2, RLF, RLIM, RMI1, RMI2, RMP24, RMP64, RNASEH2A, RND1, RND2, RND3, RNF103, RNF151, RNF168, RNF19B, RNF24, RNF34, RNF43, RNPS1, RORA, RP2, RPA2, RPF1, RPF2, RPGR, RPH3A, RPH3AL, RPIA, RPL4, RPL7L1, RPLP0, RPS19BP1, RPS2, RPS20, RPS6KA1, RPSA, RPUSD2, RRAD, RREB1, RRM2, RRN3, RRP12, RRP15, RRP1B, RRP9, RRS1, RSAD2, RSBN1, RSKR, RSL1D1 (PMID 34492290)
- RSL24D1, RSPO3, RSRC2, RSRP1, RTL5, RTN2, RUBCNL, RUNDC3A, RUNX1, RUNX3, RUVBL1, RUVBL2, RYBP, S100A10, S100A11, S100A14, S100A4, S100Z, S1PR1, S1PR2, S1PR3, SACS, SAE1, SAMD4A, SAMD4B, SAMD9, SAMD9L, SAMHD1, SAMSN1, SAP30BP, SAPCD2, SASH3, SASS6, SBNO2, SBSN, SCAI, SCARA3, SCARF2, SCHIP1, SCLT1, SCN1B, SCN7A, SCNN1A, SCNN1D, SCX, SDAD1, SDC4, SDCBP2, SDK2, SDR16C5, SDR9C7, SEC23B, SEL1L3, SELENOH, SELENOI, SELL, SELP, SELPLG, SEMA3C, SEMA3D, SEMA3F, SEMA3G, SEPTIN11, SEPTIN8, SEPTIN9, SERGEF, SERPINB1, SERPINB2, SERPINB6, SERPINE1, SERPINH1, SERTAD1, SESN2, SESN3, SESTD1, SET, SETD4, SF3B3, SF3B4, SFN, SFPQ, SFR1, SFRP1, SFRP2, SFTPB, SFXN3, SGK1, SGMS2, SGO1, SGO2, SH2D3A, SH2D4A, SH3GL1, SH3GLB1, SH3KBP1, SH3PXD2B, SH3RF1, SH3RF2, SHB, SHCBP1, SHF, SHISA2, SHISA8, SHQ1, SIAE, SIAH2, SIK1, SIKE1, SIM2, SINHCAF, SIPA1L2, SIRPA, SIRT1, SIX2, SKA1, SKA2, SKIL, SLA, SLBP, SLC10A7, SLC12A4, SLC13A4, SLC14A1, SLC15A2, SLC15A3, SLC16A11, SLC16A13, SLC16A14, SLC16A3, SLC16A5, SLC16A6, SLC16A7, SLC18A2, SLC19A1, SLC19A2, SLC19A3, SLC1A3, SLC1A4, SLC1A5, SLC20A1, SLC22A12, SLC22A15, SLC24A1, SLC24A5, SLC25A12, SLC25A18, SLC25A24, SLC25A25, SLC25A33, SLC25A34 (PMID 34492290)
- SLC25A43, SLC25A45, SLC26A10, SLC26A2, SLC28A3, SLC2A4, SLC2A6, SLC2A8, SLC30A1, SLC30A10, SLC30A7, SLC34A2, SLC35B1, SLC35B2, SLC35B4, SLC35F1, SLC35F2, SLC35G2, SLC37A1, SLC37A2, SLC38A1, SLC38A2, SLC38A8, SLC39A10, SLC39A6, SLC3A1, SLC41A1, SLC44A4, SLC44A5, SLC45A1, SLC45A4, SLC46A2, SLC4A5, SLC4A7, SLC52A3, SLC5A3, SLC5A5, SLC6A11, SLC6A17, SLC6A4, SLC6A6, SLC6A8, SLC71A1, SLC7A1, SLC7A5, SLC7A6, SLC7A6OS, SLC7A7, SLC8A2, SLC9A1, SLC9A3, SLC9A5, SLC9A6, SLCO2A1, SLCO4A1, SLCO5A1, SLF1, SLIRP, SLPI, SLX4, SLX9, SMAD1, SMAD3, SMAD4, SMAD5, SMAD7, SMAGP, SMARCA4, SMARCB1, SMARCD3, SMC1B, SMC2, SMIM13, SMIM3, SMN1, SMNDC1, SMOX, SMPD2, SMTN, SMYD2, SMYD5, SNAI1, SNAI2, SNAP29, SNAPC1, SNIP1, SNRNP40, SNRPA1, SNRPD1, SNRPE, SNRPF, SNRPG, SNRPN, SNURF, SNX10, SNX16, SNX30, SNX5, SNX7, SOCS1, SOCS3, SOCS4, SOCS6, SOD2, SON, SORBS3, SOST, SOX11, SOX17, SOX4, SOX8, SPACA9, SPATA20, SPATA22, SPATA25, SPATA33, SPATC1L, SPATS2, SPC25, SPDL1, SPECC1, SPEF1, SPEN, SPHK1, SPI1, SPIC, SPINDOC, SPMAP1, SPN, SPOCK1, SPOUT1, SPP1, SPRED1, SPRED2, SPRED3, SPRTN, SPRY1, SPRY2, SPRY4, SPSB1, SPTBN4, SPTLC2, SPTY2D1, SPX, SQLE, SQSTM1, SRC, SRD5A1, SRF, SRFBP1 (PMID 34492290)
- SRGN, SRM, SRMS, SRRM1, SRSF12, SRSF3, SRSF7, SRXN1, SSB, SSBP3, SSBP4, SSR1, SSRP1, SSX2IP, ST14, ST6GALNAC4, ST8SIA2, STAC2, STAM2, STAMBPL1, STAP2, STARD3, STARD3NL, STAT1, STC1, STEAP1, STIL, STING1, STIP1, STK10, STK17B, STK24, STK26, STK36, STK39, STK40, STKLD1, STMN1, STMN3, STON2, STOX1, STPG3, STRADA, STRN3, STX6, STXBP1, STXBP5L, SUGP1, SULF2, SULT1E1, SUPT4H1, SURF2, SUSD1, SUV39H2, SVEP1, SWSAP1, SYBU, SYCE1L, SYCP1, SYDE1, SYF2, SYN2, SYNC, SYNCRIP, SYNDIG1, SYNGAP1, SYNJ2, SYNPO, SYT11, SYT12, SYT13, SYT7, SYVN1, TAC1, TACC2, TACC3, TAF13, TAF1C, TAF1D, TAF4B, TAF7, TAF9B, TAGLN, TAGLN2, TAMALIN, TANC1, TAOK1, TARBP1, TARBP2, TAS1R1, TAS1R2, TAS1R3, TATDN2, TAX1BP3, TBC1D10C, TBC1D4, TBC1D7, TBC1D9, TBC1D9B, TBKBP1, TBL1XR1, TBL3, TBPL1, TBRG4, TBX10, TBX19, TBX3, TCERG1, TCF15, TCF19, TCF21, TCIM, TCIRG1, TCOF1, TCP11, TDG, TDP2, TDRP, TEAD2, TEAD4, TECTA, TEDC2, TEKT2, TEKT3, TENT5A, TENT5B, TENT5C, TERF1, TERT, TES, TET3, TEX10, TEX30, TFAP2E, TFB2M, TFDP1, TFEC, TFPI2, TFRC, TGFA, TGFB1, TGFB1I1, TGFB2, TGFB3, TGFBI, TGIF1, TGM1, TGM4, TGS1, THBD (PMID 34492290)
- THBS1, THEM4, THEM5, THOC6, THSD1, TIAM1, TICAM2, TIGAR, TIMM10, TIMM17A, TIMM21, TIMM9, TIMP1, TIMP2, TIMP3, TINAGL1, TIPARP, TIPIN, TK1, TK2, TLCD2, TLCD3A, TLDC2, TLE3, TLE4, TLK2, TLNRD1, TLR2, TLR4, TLR8, TM4SF1, TM4SF19, TM6SF1, TMA16, TMC4, TMC6, TMEM100, TMEM107, TMEM120A, TMEM132A, TMEM145, TMEM165, TMEM170B, TMEM171, TMEM176A, TMEM176B, TMEM178A, TMEM184A, TMEM200B, TMEM201, TMEM210, TMEM216, TMEM217, TMEM218, TMEM223, TMEM229B, TMEM253, TMEM255A, TMEM268, TMEM43, TMEM65, TMEM67, TMEM69, TMEM74, TMPO, TMUB1, TMX3, TNC, TNF, TNFAIP1, TNFAIP2, TNFAIP3, TNFAIP6, TNFAIP8, TNFRSF11B, TNFRSF12A, TNFRSF13C, TNFRSF19, TNFRSF1A, TNFRSF1B, TNFRSF21, TNFRSF4, TNFRSF9, TNFSF14, TNFSF18, TNIP2, TNIP3, TNNC2, TNNI2, TOB2, TOMM22, TOMM40, TOP1MT, TOP3B, TOPBP1, TOR3A, TOR4A, TOX3, TP53, TP53I11, TP53INP2, TP53RK, TPBG, TPCN2, TPH2, TPM3, TPM4, TPRN, TPX2, TRA2B, TRAF1, TRAF2, TRAF3, TRAF3IP2, TRAIP, TRAPPC2, TREM1, TREM2, TREML2, TREML4, TREX2, TRIB1, TRIM16, TRIM21, TRIM35, TRIM47, TRIM59, TRIM63, TRIM8, TRIP10, TRIP13, TRIP6, TRMO, TRMT10A, TRMT13, TRMT2A, TRMT6, TRMT61A, TRNT1, TRPA1, TRPM1, TRPM5, TRPS1, TRPV1, TSC22D1, TSC22D2, TSEN2, TSHZ3, TSPAN6, TSR1 (PMID 34492290)
- TSSC4, TSSK3, TTC26, TTC27, TTC31, TTC39A, TTC7A, TTC7B, TTF2, TTLL7, TTLL9, TTYH1, TUBA4A, TUBB, TUBB2A, TUBB4B, TUBB6, TUBD1, TUBE1, TUBGCP3, TUBGCP5, TULP3, TWF1, TXN, TXNDC17, TXNRD1, TYMS, TYROBP, U2SURP, UAP1, UAP1L1, UBA5, UBALD2, UBAP1, UBE2C, UBE2D1, UBE2D3, UBE2E1, UBE2I, UBE2J2, UBE2M, UBE2N, UBE2Q2, UBE2S, UBE2T, UBE3D, UBIAD1, UBLCP1, UBN2, UBOX5, UBTD2, UCHL1, UCHL3, UCHL5, UCK2, UCP2, UGCG, UGDH, UGGT2, UHRF1, ULK2, UMODL1, UMPS, UNC13A, UNC5B, UNC93A, UNC93B1, UNKL, UPK3A, UPP1, URB1, URB2, USP1, USP10, USP11, USP14, USP18, USP36, USP44, USP53, USPL1, UTP11, UTP14A, UTP15, UTP18, UTP25, UTP3, UTP4, UXS1, VAMP1, VANGL1, VASH2, VASP, VAV3, VCAM1, VCAN, VCF1, VCL, VCPKMT, VDAC2, VEZF1, VGF, VIM, VIPR2, VIT, VMP1, VPS36, VRK1, VSIG10L, VSTM4, VTA1, VWA3A, VWA5B2, VWF, WARS1, WBP4, WDHD1, WDR12, WDR13, WDR20, WDR25, WDR26, WDR3, WDR36, WDR4, WDR41, WDR43, WDR45B, WDR46, WDR47, WDR54, WDR75, WDR76, WDR77, WDR90, WEE1, WFDC3, WIPF1, WNT11, WNT2, WNT2B, WNT5B, WNT7A, WNT9A, WSB1, WSB2, WT1, WTAP, WWC3, XIAP (PMID 34492290)

Compound: Thioacetamide (MeSH D013853)
